RPS26: innate immunity interactions
Curated in InnateDB. Organism: Homo sapiens.

- RNF2 (RING1B) physically associates with RPS26 (physical association). anti bait coimmunoprecipitation, epithelial cell, prostate gland, PMID 24457600